Organism: Homo sapiens
Source: CollecTRI2
Regulator class: candidate transcription cofactor
Content: signed links from curated resources and from text mining of abstracts (ExTRI2); counts in brackets are statements of an increase or a decrease

Activated targets (13):
- ZAP70 (zeta chain of T cell receptor associated protein kinase 70): ExTRI2; PMID 37435494
- WIPI2 (WD repeat domain, phosphoinositide interacting 2): ExTRI2; PMID 30646805, 34502089, 30340022
- NLRC4 (NLR family CARD domain containing 4): ExTRI2 (2 up, 0 down); PMID 33104527
- HSPB1 (heat shock protein family B (small) member 1): ExTRI2; PMID 36521306
- MCL1 (MCL1 apoptosis regulator, BCL2 family member): ExTRI2 (3 up, 1 down); PMID 34065298, 32378766, 15989944, 33116152, 16213503, 21546570, 31290456, 31434979 and 3 more
- AICDA (activation induced cytidine deaminase): ExTRI2; PMID 36700204
- FGF7 (fibroblast growth factor 7): ExTRI2 (2 up, 0 down); PMID 35670955
- IL2RA (interleukin 2 receptor subunit alpha): ExTRI2; PMID 37435494
- HK2 (hexokinase 2): ExTRI2; PMID 31201299, 31528705
- IL1B (interleukin 1 beta): ExTRI2; PMID 33104527
- NLRP3 (NLR family pyrin domain containing 3): ExTRI2; PMID 33104527
- MAPK8 (mitogen-activated protein kinase 8): ExTRI2; PMID 31290456
- MYC (MYC proto-oncogene, bHLH transcription factor): ExTRI2 (7 up, 4 down); PMID 29966975, 32600791, 32523091, 24199708, 22754359, 34761308, 26279298, 34314700 and 2 more

Repressed targets (31):
- ATOH1 (atonal bHLH transcription factor 1): ExTRI2 (0 up, 4 down); PMID 27542412, 24960692
- ABCG4 (ATP binding cassette subfamily G member 4): ExTRI2; PMID 26296893
- CDKN2B (cyclin dependent kinase inhibitor 2B): ExTRI2; PMID 23699408
- AKT1 (AKT serine/threonine kinase 1): ExTRI2 (0 up, 2 down); PMID 25543140
- KAT7 (lysine acetyltransferase 7): ExTRI2 (0 up, 2 down); PMID 32555450
- DDIT4 (DNA damage inducible transcript 4): ExTRI2 (0 up, 2 down); PMID 25147182, 34314700
- ASZ1 (ankyrin repeat, SAM and basic leucine zipper domain containing 1): ExTRI2; PMID 35032548
- MRAS (muscle RAS oncogene homolog): ExTRI2; PMID 38072173
- RELA (RELA proto-oncogene, NF-kB subunit): ExTRI2; PMID 33496741
- SHOC2 (SHOC2 leucine rich repeat scaffold protein): ExTRI2; PMID 38072173, 25022756, 26519477
- CHEK1 (checkpoint kinase 1): ExTRI2 (0 up, 3 down); PMID 31904911, 31713291
- BDNF (brain derived neurotrophic factor): ExTRI2 (0 up, 2 down); PMID 26698301
- ZBTB17 (zinc finger and BTB domain containing 17): ExTRI2; PMID 25253726
- RAD51 (RAD51 recombinase): ExTRI2; PMID 33257658
- NR1D1 (nuclear receptor subfamily 1 group D member 1): ExTRI2; PMID 20534529
- ABCG1 (ATP binding cassette subfamily G member 1): ExTRI2; PMID 26296893
- PTOV1 (PTOV1 extended AT-hook containing adaptor protein): ExTRI2; PMID 34654719
- MAPK14 (mitogen-activated protein kinase 14): ExTRI2; PMID 31290456
- TFRC (transferrin receptor): ExTRI2; PMID 35260822
- TIAM1 (TIAM Rac1 associated GEF 1): ExTRI2; PMID 25543140
- EGFR (epidermal growth factor receptor): ExTRI2; PMID 32017279
- PPP1CC (protein phosphatase 1 catalytic subunit gamma): ExTRI2; PMID 38072173
- MYCN (MYCN proto-oncogene, bHLH transcription factor): ExTRI2 (1 up, 2 down); PMID 27668798, 18488021, 31290456, 20231446
- ZFP36 (ZFP36 zinc finger CCCH-type): ExTRI2; PMID 36961408
- ASCL1 (achaete-scute family bHLH transcription factor 1): ExTRI2; PMID 27418510
- CDKN1A (cyclin dependent kinase inhibitor 1A): ExTRI2; PMID 23699408
- ATG101 (autophagy related 101): ExTRI2; PMID 34502089
- CREB1 (cAMP responsive element binding protein 1): ExTRI2; PMID 26698301
- TP53 (tumor protein p53): ExTRI2 (2 up, 16 down); PMID 30026863, 7478539, 31279706, 24199708, 34065298, 15989944, 33948573, 22187431 and 10 more
- GADD45B (growth arrest and DNA damage inducible beta): ExTRI2 (0 up, 2 down); PMID 26698301
- BRCA1 (BRCA1 DNA repair associated): ExTRI2 (1 up, 5 down); PMID 24342616, 24472556, 34065298, 37298108, 37491606, 29738775

Targets with no sign in the literature, given a negative sign by the database's default rules (14):
- TGFBR2 (transforming growth factor beta receptor 2): ExTRI2; PMID 33405091
- RAF1 (Raf-1 proto-oncogene, serine/threonine kinase): ExTRI2; PMID 25022756, 26519477
- MFN2 (mitofusin 2): ExTRI2; PMID 28943312
- POLB (DNA polymerase beta): ExTRI2; PMID 33116152
- PIAS2 (protein inhibitor of activated STAT 2): ExTRI2; PMID 23847377, 34739823
- CASP3 (caspase 3): ExTRI2; PMID 26263183
- PRKDC (protein kinase, DNA-activated, catalytic subunit): ExTRI2; PMID 32457294
- TOPBP1 (DNA topoisomerase II binding protein 1): ExTRI2; PMID 18923429
- DUSP4 (dual specificity phosphatase 4): ExTRI2; PMID 37967942
- CDC6 (cell division cycle 6): ExTRI2; PMID 18617514, 31290456
- PPARA (peroxisome proliferator activated receptor alpha): ExTRI2; PMID 29331071
- AMBRA1 (autophagy and beclin 1 regulator 1): ExTRI2; PMID 30217973
- TOMM20 (translocase of outer mitochondrial membrane 20): ExTRI2; PMID 38184713
- CHUK (component of inhibitor of nuclear factor kappa B kinase complex): ExTRI2; PMID 30217973

Regulator: HUWE1 (HECT, UBA and WWE domain containing E3 ubiquitin protein ligase 1)
